EC 2.7.11.24: mitogen-activated protein kinase (BRENDA) (part 4 of 24)

Natural substrates and products (continued):
- the enzyme is part of a signalling cascade resulting in an increase in Ca2+-fluxes, activation of NF-kappaB, and expression of interleukin-8, the cascade is stimulated by pathogens, e.g. Pseudomonas aeruginosa PAO1 and Staphylococcus aureus RN6390, binding to asialo-glycolipid receptors, e.g. the asialoGM1 receptor, in epithelial membranes, no activation occurs with the pil mutant of Pseudomonas aeruginosa and the agr mutant of Staphylococcus aureus RN6911, Ca2+-dependent signaling, overview; Homo sapiens [Ratner 2001]
- the enzyme plays a crucial role in stress and inflammatory responses and is also involved in activation of the human immunodeficiency virus gene expression; Homo sapiens, Rattus norvegicus [Hu 1999]
- the enzyme regulates cell integrity and functions coordinately with the protein kinase C pathway; Schizosaccharomyces pombe [Toda 1996]
- the mitogen-activated protein kinase homolog HOG1 gene controls glycerol accumulation in the pathogenic fungus Candida albicans; Candida albicans [San Jose 1996]
- the p38 MAPKalpha is involved in cell signal transduction and mediates responses to cell stresses and to growth factors; Homo sapiens [Szafranska 2005a]
- trauma-hemorrhage suppresses MAPK phosphorylation and activation in lipopolysaccharide-unstimulated splenic dendritic cells, in lipopolysaccharide-unstimulated cells the activation is increased, modeling, overview; Mus musculus [Kawasaki 2008]
- trauma-hemorrhage suppresses MAPK phosphorylation and activation in lipopolysaccharide-unstimulated splenic dendritic cells, in lipopolysaccharide-unstimulated cells the activation is increased, modelling, overview; Mus musculus [Kawasaki 2008]
- ATP + a protein -> ADP + a phosphoprotein; eukaryota, Mammalia, Homo sapiens, Saccharomyces cerevisiae, Rattus norvegicus, Mus musculus, Solanum peruvianum, Bos taurus, Zea mays [Hunter 1995, Kemp 1994, Johnson 1996, Kemp 1991, Adams Joseph 2003, Adams 2001, Werry 2005, Zhu 2000, Chen 2010, Kawai 2009, Pocivavsek 2009, Beck 2009, Yanti 2009, Humphries 2009, Shin 2009, Wurz 2010, De 2009a, De 2010, Hyun 2010, Soegaard-Madsen 2010, Daouti 2009, Lin 2009, Chung 2009, Zhou 2009, Fahrenholz 2009]
- ATP + a protein -> ADP + a phosphoprotein; further papers [Montalban 2010, Chang 2010, Yao 2009, Kamenecka 2009, Hanajiri 2009, Karcher 2009, De 2009b, Lumeras 2009, Peifer 2009, Koch 2010, Ohba 2009, Stamboulian 2010, Hope 2009, da Costa 2010, Chai 2009, Ding 2009, Quetglas 2010, Blaha 2010, Faugaret 2009]
- ATP + a protein -> ADP + a phosphoprotein (MAPK activate mitogen-activated proteins in several signal transduction pathways, overview); Homo sapiens [Biondi 2003]
- ATP + activating transcription factor 2 -> ADP + phosphorylated activating transcription factor 2 (ATF2); Mus musculus [Szafranska 2005b]
- ATP + AP1 -> ADP + phosphorylated AP1 (substrate of ERK1/2, ERK access to the substrate is regulated by the all-trans retinoic acid receptor, RAR); Mammalia [Edmunds 2004]
- ATP + Arabidopsis thaliana protein AT1G7815 -> ADP + phosphorylated Arabidopsis thaliana proteins AT1G78150; Arabidopsis thaliana [Leissing 2016]
- ATP + Arabidopsis thaliana protein AT2G26530 -> ADP + phosphorylated Arabidopsis thaliana proteins AT2G26530; Arabidopsis thaliana [Leissing 2016]
- ATP + Arabidopsis thaliana protein AT3G11330 -> ADP + phosphorylated Arabidopsis thaliana proteins AT3G11330; Arabidopsis thaliana [Leissing 2016]
- ATP + Arabidopsis thaliana protein AT4G38710 -> ADP + phosphorylated Arabidopsis thaliana proteins AT4G38710; Arabidopsis thaliana [Leissing 2016]
- ATP + ATF2 -> ADP + phosphorylated ATF2; Homo sapiens [Bardwell 2015]
- ATP + BES1 -> ADP + phosphorylated BES1 (i.e. brassinosteroid insensitive1-ethyl methanesulfonate-suppressor1, an Arabidospis thaliana transcription factor. S286 and S137 residues are required for flg22-induced BES1 full phosphorylation in vivo, in which S286 plays a greater role than S137); Arabidopsis thaliana, Arabidopsis thaliana Col-0 [Kang 2015]
- ATP + c-Jun -> ADP + phosphorylated c-Jun; Homo sapiens [Bardwell 2015]
- ATP + c-Jun -> ADP + phosphorylated c-Jun (substrate of JNK); Homo sapiens [Biondi 2003]
- ATP + c-Jun -> ADP + phosphorylated c-Jun (the reaction is performed by activated phosphorylated ERK2); Rattus norvegicus [Buckley 2004]
- ATP + c-Jun -> ADP + phosphorylated c-Jun (the reaction is performed by activated phosphorylated JNK3); Rattus norvegicus [Buckley 2004]
- ATP + DNA polymerase II -> ADP + phosphorylated DNA polymerase II (substrate of Hog1p); Saccharomyces cerevisiae [Edmunds 2004]
- ATP + EB1c -> ADP + phosphorylated EB1c (the microtubule plus end protein); Arabidopsis thaliana [Kohoutova 2015]
- ATP + Elk-1 -> ADP + phosphorylated Elk-1 (an ETS family transcription factor); Mus musculus, Homo sapiens [Bardwell 2015]
- ATP + Elk1 -> ADP + phosphorylated Elk1 (the reaction is performed by activated phosphorylated ERK2); Rattus norvegicus [Buckley 2004]
- ATP + Elk1 -> ADP + phosphorylated Elk1 (the reaction is performed by activated phosphorylated JNK3); Rattus norvegicus [Buckley 2004]
- ATP + GLH-1 -> ADP + phosphorylated GLH-1; Caenorhabditis elegans [Andrusiak 2016]
- ATP + Hot1p -> ADP + phosphorylated Hot1p (substrate of Hog1p, phosphorylation of Hot1p is not required for Hot1p-mediated gene expression); Saccharomyces cerevisiae [Edmunds 2004]
- ATP + human glucocorticoid receptor -> ADP + phosphorylated human glucocorticoid receptor (specific phosphorylation at Ser211 by p38 MAPK, p38 MAPK is a mediator in glucocorticoid-induced apoptosis of lymphoid cells, interaction of MAPK and glucocorticoid pathways, overview); Homo sapiens [Miller 2005]
- ATP + Lin-1 -> ADP + phosphorylated Lin-1 (substrate of ERK2, negative regulation of Lin-1); Homo sapiens [Biondi 2003]
- ATP + MAPKAP-K2 -> ADP + phosphorylated MAPKAP-K2; Mus musculus [Szafranska 2005b]
- ATP + MAPKAP-K3 -> ADP + phosphorylated MAPKAP-K3; Mus musculus [Szafranska 2005b]
- ATP + MAPKAPK2 -> ADP + phosphorylated MAPKAPK2; Homo sapiens [Beenstock 2014]
- ATP + MEF2 -> ADP + phosphorylated MEF2; Mus musculus [Szafranska 2005b]
- ATP + MKS1 -> ADP + phosphorylated MSK1 (MPK4 acts as a regulator of pathogen defense responses and is required for repression of salicylic acid-dependent resistance and for activation of jasmonate-dependent defense gene expression via MSK1, which interacts with the transcription factors WRKY25 and WRKY33); Arabidopsis thaliana [Andreasson 2005]
- ATP + MMP-9 -> ADP + phosphorylated MMP-9 (activity of p38 MAP kinase, TNF-alpha stimulates MMP-9 expression via the p38 MAP kinase signaling pathway in 5637 cells, and p38 MAP kinase-mediated MMP-9 gene regulation in response to TNF-alpha is involved in the NF-kappaB response element in 5637 cells, regulation, overview); Homo sapiens [Lee 2008b]
- ATP + multifunctional protein CAD -> ADP + phosphorylated multifunctional protein CAD (CAD initiates and regulates de novo pyrimidine biosynthesis and is activated by phosphorylation at Thr456 by nuclear MAPKs, nuclear import of CAD is required for optimal cell growth); Homo sapiens, Mesocricetus auratus [Sigoillot 2005]
- ATP + MYB32 -> ADP + phosphorylated MYB32; Solanum lycopersicum [Chen 2018]
- ATP + myelin basic protein -> ADP + phosphorylated myelin basic protein; Arabidopsis thaliana [Leissing 2016]
- ATP + Net -> ADP + phosphorylated Net (an ETS family transcription factor); Mus musculus, Homo sapiens [Bardwell 2015]
- ATP + nodulation outer protein L -> ADP + a phosphorylated nodulation outer protein L (nodulation outer protein L variants with six or eight serine to alanine substitutions are partially active, whereas nodulation outer protein L forms with 10 or 12 substituted serine residues are inactive); Nicotiana tabacum [Ge 2016]
- ATP + phospholipase C-gamma1 -> ADP + phosphorylated phospholipase C-gamma1 (the reaction is performed by activated phosphorylated ERK2, phosphorylation inhibits phospholipase C-gamma1); Rattus norvegicus [Buckley 2004]
- ATP + Smad1 -> ADP + phosphorylated Smad1 (the MAP kinase antagonizes Smad1 in signaling during development of axis and neural specification, Smad1 is involved in dorsal-ventral patterning in embryos); Xenopus laevis [Sater 2003]
- ATP + Smad3 -> ADP + phosphorylated Smad3 (substrate of MAPKs, e.g. ERK2); Mus musculus [Matsuura 2005]
- ATP + SPRH1 -> ADP + phosphorylated SPRH1 (phosphorylation at Ser-49, Ser-52 and Ser-94); Solanum lycopersicum [Ding 2018]
- ATP + Ste50 -> ADP + phosphorylated Ste50 (Hog1 phosphorylates Ste50 in response to osmotic stress, and phosphorylation of Ste50 limits the duration of Kss1 activation and prevents invasive growth under high osmolarity growth conditions. The feedback phosphorylation event leads to more transient activation of Hog1, regulation, overview); Saccharomyces cerevisiae [Hao 2008]
- ATP + Ste50 -> ADP + phosphorylated Ste50 (Hog1 phosphorylates Ste50 in response to osmotic stress, and phosphorylation of Ste50 limits the duration of Kss1 activation and prevents invasive growth under high osmolarity growth conditions. The feedback phosphorylation event leads to more transient activation of Kss1, regulation, overview); Saccharomyces cerevisiae [Hao 2008]
- ATP + TBP -> ADP + phosphorylated TBP (substrate of p38 MAPK); Mammalia [Edmunds 2004]
- ATP + tyrosine hydroxylase -> ADP + phosphorylated tyrosine hydroxylase (phosphorylation of tyrosine hydroxylase at Ser8 and Ser31 by ERK1 and ERK2 is involved in regulation of catecholamine biosynthesis); Rattus norvegicus [Royo 2004]
- ATP + WRKY1 -> ADP + phosphorylated WRKY1; Nicotiana tabacum [Ge 2016]
- ATPgammaS + myelin basic protein -> ADP + thiophosphorylated myelin basic protein (Arabidopsis thaliana MPKs use ATPgammaS to thiophosphorylate myelin basic protein); Arabidopsis thaliana [Leissing 2016]
- N6-benzyl-ATPgammaS + myelin basic protein -> ADP + benzylthiophosphorylated myelin basic protein (Arabidopsis thaliana MPK3 mutant T119A uses N6-benzyl-ATPgammaS to thiophosphorylate myelin basic protein); Arabidopsis thaliana [Leissing 2016]

Substrates and products:
- MAPK phosphorylation consensus sequences; Rattus norvegicus [Buckley 2004]
- MAPKs that are in different families (e.g. ERK, JNK, and p38) can bind selectively to D-sites in their authentic substrates and regulators while discriminating against D-sites in other pathways. The short hydrophobic region at the distal end of the D-site plays a critical role in determining the high selectivity of JNK MAPKs for docking sites in their cognate MAPK kinases. These specificity-determining differences are also found in the D-sites of the ETS family transcription factors Elk-1 and Net. Swapping two hydrophobic residues between these D-sites switches the relative efficiency of Elk-1 and Net as substrates for ERK versus JNK. Comparison of the hydrophobic submotif in strong versus weak JNK-binding D-sites, overview. The D-sites of the JNK pathway activator MKK4 contains LXL, as do all three of the D-sites in activator MKK7 in the first 3 residues of the hydrophobic submotif. MKK D-sites that bind JNK weakly lack an extended hydrophobic motif; Homo sapiens [Bardwell 2015]
- a peptide docking sequence derived from either a downstream substrate or an upstream activator is appended to an ERK substrate peptide to yield a high-efficiency substrate for ERK without loss of specificity; synthetic construct [Fernandes 2007]
- interaction motifs of substrates are crucial for MAPK activity, motif Leu-Xaa-Leu preceded by 3-5 basic residues is abundant, docking mechanism in MAPK signalling, the recognition modules can function synergistically or competitively, MAPK determinants recognizing docking motifs, overview; Homo sapiens [Biondi 2003]
- kinase activity of Hog1 is required to promote its own dephosphorylation after hyperosmotic-stress-induced activation, moreover, catalytic activity of Hog1 is required continuously to prevent cross talk between the the high-osmolarity glycerol pathway and both the pheromone response and invasive growth pathways; Saccharomyces cerevisiae [Westfall 2006]
- measurement of ATPase activity of p38 MAPK in an NADH-coupled assay; Mus musculus [Szafranska 2005b]
- no activity with recombinant GST-tagged EB1a protein. MPK6 is recruited to gamma-tubulin or gamma-tubulin complexes, but no direct phosphorylation of either gamma-tubulin or gamma-tubulin complex protein GCP4 wby MPK6 is detectable in vitro; Arabidopsis thaliana [Kohoutova 2015]
- no phosphorylation of MAPK-activated protein kinase-2 and -3; Homo sapiens [Wang 1997a]
- no phosphorylation of the activation domain of c-Jun; Homo sapiens [Goedert 1997]
- p38beta can autophosphorylate and thus autoactivate itself, the C tail of p38beta inhibits autophosphorylation; Homo sapiens [Beenstock 2014]
- poor activity on free amino acids, consensus sequence of ERK2 is P-XS/TP, substrate specificity and recognition elements, e.g. PXTP, the activity on the protein substrate is much higher compared to a 14-residue peptide containing the phosphorylation site; eukaryota [Adams 2001]
- stoichiometry of phosphorylation of wild-type and mutant tyrosine hydroxylase substrates by ERK2; Rattus norvegicus [Royo 2004]
- substrate specificity; eukaryota [Kemp 1991]
- the enzyme depends on basic residues for substrate recognition, autoregulation by a pseudosubstrate mechanism, overview; Mammalia [Kemp 1994]
- the enzyme performs autophosphorylation; Saccharomyces cerevisiae [Zhu 2000]
- transcription factor protein domains consisting of the LXL motif, the FXFP motif, the LXLXXXF motif, or the ETS motif, are involved in stable interaction of MAPKs with transcription complexes; Mammalia, Saccharomyces cerevisiae [Edmunds 2004]
- ATP + a protein -> ADP + a phosphoprotein; Homo sapiens [Biondi 2003]
- ATP + a protein -> ADP + a phosphoprotein (ERK2 phosphorylates MBP, p38 phosphorylates the protein substrate MAPKAP2 and the peptide substrate KRELVEPLTPSGEAPNQALLR, other substrates of MAPK are transcription factors, such as c-Jun, ATF-2, and MEF2A); eukaryota [Adams 2001]
- ATP + activating transcription factor 2 -> ADP + phosphorylated activating transcription factor 2 (ATF2, recombinant GST-tagged ATF2DELTA115); Mus musculus [Szafranska 2005b]
- ATP + AGD9 -> ADP + phosphorylated AGD9; Arabidopsis thaliana [Rayapuram 2018]
- ATP + AGDSTPEELANATQVQGDYLPIVR -> ADP + AGDSpTPEELANATQVQGDYLPIVR; Arabidopsis thaliana [Rayapuram 2018]
- ATP + AML1 -> ADP + phosphorylated AML1; Arabidopsis thaliana [Rayapuram 2018]
- ATP + AP1 -> ADP + phosphorylated AP1 (substrate of ERK1/2); Mammalia [Edmunds 2004]
- ATP + ARF-GAP domain 9 -> ADP + phosphorylated ARF-GAP domain 9; Arabidopsis thaliana [Rayapuram 2018]
- ATP + ASGSPPVPVMHSPPRPVTVK -> ADP + ASGSPPVPVMHpSPPRPVTVK; Arabidopsis thaliana [Rayapuram 2018]
- ATP + ATF-2 -> ADP + phosphorylated ATF-2; Homo sapiens [Kamenecka 2009, Ohba 2009]
- ATP + ATF-2 -> ADP + phosphorylated ATF-2 (assay substrate biotinylated ATF-2); Homo sapiens [Shin 2009]
- ATP + ATF-2 -> ADP + phosphorylated ATF-2 (substrate in kinase activity assay); Mammalia [Karcher 2009]
- ATP + ATF-2 -> ADP + phosphorylated ATF-2 (substrate in kinase assay); Mus musculus [Koch 2010]
- ATP + ATF2 -> ADP + a phosphorylated ATF2 (substrate in assay, biotinylated ATF2); Homo sapiens [Lumeras 2009]
- ATP + ATF2 -> ADP + phosphorylated ATF2 (phosphorylation by p38 MAPK at threonine residues); Mus musculus [Abidi 2008]
- ATP + ATF2 -> ADP + phosphorylated ATF2 (substrate in in vitro kinase assay, LanthaScreen); Homo sapiens [De 2009a, De 2010]
- ATP + ATF2DELTA109 -> ADP + phosphorylated ATF2DELTA109; Mus musculus [Zhang 2008]
- ATP + ATMIN7 -> ADP + phosphorylated ATMIN7; Arabidopsis thaliana [Rayapuram 2018]
- ATP + ATMKP1 mitogen-activated protein kinase phosphatase 1 -> ADP + phosphorylated ATMKP1 mitogen-activated protein kinase phosphatase 1; Arabidopsis thaliana [Rayapuram 2018]
- ATP + ATP-dependent RNA helicase -> ADP + phosphorylated ATP-dependent RNA helicase; Arabidopsis thaliana [Rayapuram 2018]
- ATP + Axl2 -> ADP + phospho-Axl2 (substrate of Hog1); Saccharomyces cerevisiae [Zhu 2000]
- ATP + Bcl-2 -> ADP + phosphorylated Bcl-2; Homo sapiens [Shin 2009]
- ATP + BES1 -> ADP + phosphorylated BES1 (i.e. brassinosteroid insensitive1-ethyl methanesulfonate-suppressor1, an Arabidospis thaliana transcription factor); Arabidopsis thaliana, Arabidopsis thaliana Col-0 [Kang 2015]
- ATP + c-Jun -> ADP + phosphorylated c-Jun; Homo sapiens, Mus musculus [Shin 2009, Yao 2009, Kamenecka 2009, Ohba 2009]
- ATP + c-Jun -> ADP + phosphorylated c-Jun (activity assay); Bos taurus [Zhou 2009]
- ATP + c-Jun -> ADP + phosphorylated c-Jun (recombinant GST-tagged substrate, the reaction is performed by activated phosphorylated ERK2); Rattus norvegicus [Buckley 2004]

References:
[Hunter 1995] Hunter, T. Protein kinases and phosphatases: the yin and yang of protein phosphorylation and signaling (1995), Cell, 80, 225-236.
[Kemp 1994] Kemp, B.E.; Parker, M.W.; Hu, S.; Tiganis, T.; House, C. Substrate and pseudosubstrate interactions with protein kinases: determinants of specificity (1994), Trends Biochem. Sci., 19, 440-444.
[Johnson 1996] Johnson, L.N.; Noble, M.E.M.; Owen, D.J. Active and inactive protein kinases: structural basis for regulation (1996), Cell, 85, 149-158.
[Kemp 1991] Kemp, B.E.; Pearson, R.B.; House, M. Pseudosubstrate-based peptide inhibitors (1991), Methods Enzymol., 201, 287-304.
[Adams Joseph 2003] Adams Joseph, A. Activation loop phosphorylation and catalysis in protein kinases: is there functional evidence for the autoinhibitor model? (2003), Biochemistry, 42, 601-607.
[Adams 2001] Adams, J.A. Kinetic and catalytic mechanisms of protein kinases (2001), Chem. Rev., 101, 2271-2290.
[Hu 1999] Hu, M.C.; Wang, Y.P.; Mikhail, A.; Qiu, W.R.; Tan, T.H. Murine p38-delta mitogen-activated protein kinase, a developmentally regulated protein kinase that is activated by stress and proinflammatory cytokines (1999), J. Biol. Chem., 274, 7095-7102.
[Wang 1997a] Wang, X.S.; Diener, K.; Manthey, C.L.; Wang, S.; Rosenzweig, B.; Bray, J.; Delaney, J.; Cole, C.N.; Chan-Hui, P.Y.; Mantlo, N.; Lichenstein, H.S.; Zukowski, M.; Yao, Z. Molecular cloning and characterization of a novel p38 mitogen-activated protein kinase (1997), J. Biol. Chem., 272, 23668-23674.
[Goedert 1997] Goedert, M.; Cuenda, A.; Craxton, M.; Jakes, R.; Cohen, P. Activation of the novel stress-activated protein kinase SAPK4 by cytokines and cellular stresses is mediated by SKK3 (MKK6); comparison of its substrate specificity with that of other SAP kinases (1997), EMBO J., 16, 3563-3571.
[San Jose 1996] San Jose, C.; Monge, R.A.; Perez-Diaz, R.; Pla, J.; Nombela, C. The mitogen-activated protein kinase homolog HOG1 gene controls glycerol accumulation in the pathogenic fungus Candida albicans (1996), J. Bacteriol., 178, 5850-5852.
[Toda 1996] Toda, T.; Dhut, S.; Superti-Furga, G.; Gotoh, Y.; Nishida, E.; Sugiura, R.; Kuno, T. The fission yeast pmk1+ gene encodes a novel mitogen-activated protein kinase homolog which regulates cell integrity and functions coordinately with the protein kinase C pathway (1996), Mol. Cell. Biol., 16, 6752-6764.
[Biondi 2003] Biondi, R.M.; Nebreda, A.R. Signalling specificity of Ser/Thr protein kinases through docking-site-mediated interactions (2003), Biochem. J., 372, 1-13.
[Ratner 2001] Ratner, A.J.; Bryan, R.; Weber, A.; Nguyen, S.; Barnes, D.; Pitt, A.; Gelber, S.; Cheung, A.; Prince, A. Cystic fibrosis pathogens activate Ca2+-dependent mitogen-activated protein kinases signaling pathways in airway epithelial cells (2001), J. Biol. Chem., 276, 19267-19275.
[Werry 2005] Werry, T.D.; Gregory, K.J.; Sexton, P.M.; Christopoulos, A. Characterization of serotonin 5-HT2C receptor signaling to extracellular signal-regulated kinases 1 and 2 (2005), J. Neurochem., 93, 1603-1615.
[Zhu 2000] Zhu, H.; Klemic, J.F.; Chang, S.; Bertone, P.; Casamayor, A.; Klemic, K.G.; Smith, D.; Gerstein, M.; Reed, M.A.; Snyder, M. Analysis of yeast protein kinases using protein chips (2000), Nat. Genet., 26, 283-289.
[Szafranska 2005a] Szafranska, A.E.; Luo, X.; Dalby, K.N. Following in vitro activation of mitogen-activated protein kinases by mass spectrometry and tryptic peptide analysis: purifying fully activated p38 mitogen-activated protein kinase alpha (2005), Anal. Biochem., 336, 1-10.
[Royo 2004] Royo, M.; Daubner, S.C.; Fitzpatrick, P.F. Specificity of the MAP kinase ERK2 for phosphorylation of tyrosine hydroxylase (2004), Arch. Biochem. Biophys., 423, 247-252.
[Matsuura 2005] Matsuura, I.; Wang, G.; He, D.; Liu, F. Identification and characterization of ERK MAP kinase phosphorylation sites in Smad3 (2005), Biochemistry, 44, 12546-12553.
[Sater 2003] Sater, A.K.; El-Hodiri, H.M.; Goswami, M.; Alexander, T.B.; Al-Sheikh, O.; Etkin, L.D.; Akif Uzman, J. Evidence for antagonism of BMP-4 signals by MAP kinase during Xenopus axis determination and neural specification (2003), Differentiation, 71, 434-444.
[Andreasson 2005] Andreasson, E.; Jenkins, T.; Brodersen, P.; Thorgrimsen, S.; Petersen, N.H.; Zhu, S.; Qiu, J.L.; Micheelsen, P.; Rocher, A.; Petersen, M.; Newman, M.A.; Bjorn Nielsen, H.; Hirt, H.; Somssich, I.; Mattsson, O.; Mundy, J. The MAP kinase substrate MKS1 is a regulator of plant defense responses (2005), EMBO J., 24, 2579-2589.
[Szafranska 2005b] Szafranska, A.E.; Dalby, K.N. Kinetic mechanism for p38 MAP kinase alpha. A partial rapid-equilibrium random-order ternary-complex mechanism for the phosphorylation of a protein substrate (2005), FEBS J., 272, 4631-4645.
[Buckley 2004] Buckley, C.T.; Sekiya, F.; Kim, Y.J.; Rhee, S.G.; Caldwell, K.K. Identification of phospholipase C-gamma1 as a mitogen-activated protein kinase substrate (2004), J. Biol. Chem., 279, 41807-41814.
[Sigoillot 2005] Sigoillot, F.D.; Kotsis, D.H.; Serre, V.; Sigoillot, S.M.; Evans, D.R.; Guy, H.I. Nuclear localization and mitogen-activated protein kinase phosphorylation of the multifunctional protein CAD (2005), J. Biol. Chem., 280, 25611-25620.
[Edmunds 2004] Edmunds, J.W.; Mahadevan, L.C. MAP kinases as structural adaptors and enzymatic activators in transcription complexes (2004), J. Cell Sci., 117, 3715-3723.
[Miller 2005] Miller, A.L.; Webb, M.S.; Copik, A.J.; Wang, Y.; Johnson, B.H.; Kumar, R.; Thompson, E.B. p38 Mitogen-activated protein kinase (MAPK) is a key mediator in glucocorticoid-induced apoptosis of lymphoid cells: correlation between p38 MAPK activation and site-specific phosphorylation of the human glucocorticoid receptor at serine 211 (2005), Mol. Endocrinol., 19, 1569-1583.
[Fernandes 2007] Fernandes, N.; Bailey, D.E.; Vanvranken, D.L.; Allbritton, N.L. Use of docking peptides to design modular substrates with high efficiency for mitogen-activated protein kinase extracellular signal-regulated kinase (2007), ACS Chem. Biol., 2, 665-673.
[Westfall 2006] Westfall, P.J.; Thorner, J. Analysis of mitogen-activated protein kinase signaling specificity in response to hyperosmotic stress: use of an analog-sensitive HOG1 allele (2006), Eukaryot. Cell, 5, 1215-1228.
[Kawasaki 2008] Kawasaki, T.; Choudhry, M.A.; Schwacha, M.G.; Fujimi, S.; Lederer, J.A.; Bland, K.I.; Chaudry, I.H. Trauma-hemorrhage inhibits splenic dendritic cell proinflammatory cytokine production via a mitogen-activated protein kinase process (2008), Am. J. Physiol. Cell Physiol., 294, C754-C764.
[Lee 2008b] Lee, S.J.; Park, S.S.; Lee, U.S.; Kim, W.J.; Moon, S.K. Signaling pathway for TNF-alpha-induced MMP-9 expression: Mediation through p38 MAP kinase, and inhibition by anti-cancer molecule magnolol in human urinary bladder cancer 5637 cells (2008), Int. Immunopharmacol., 8, 1821-1826.
[Zhang 2008] Zhang, Y.Y.; Mei, Z.Q.; Wu, J.W.; Wang, Z.X. Enzymatic activity and substrate specificity of mitogen-activated protein kinase p38alpha in different phosphorylation states (2008), J. Biol. Chem., 283, 26591-26601.
[Hao 2008] Hao, N.; Zeng, Y.; Elston, T.C.; Dohlman, H.G. Control of MAP kinase specificity by feedback phosphorylation of a shared adaptor protein Ste50 (2008), J. Biol. Chem., 283, 33798-33802.
[Abidi 2008] Abidi, P.; Zhang, H.; Zaidi, S.M.; Shen, W.J.; Leers-Sucheta, S.; Cortez, Y.; Han, J.; Azhar, S. Oxidative stress-induced inhibition of adrenal steroidogenesis requires participation of p38 mitogen-activated protein kinase signaling pathway (2008), J. Endocrinol., 198, 193-207.
[Chen 2010] Chen, B.; Ma, Y.; Meng, R.; Xiong, Z.; Zhang, C.; Chen, G.; Zhang, A.; Dong, Y. MG132, a proteasome inhibitor, attenuates pressure-overload-induced cardiac hypertrophy in rats by modulation of mitogen-activated protein kinase signals (2010), Acta Biochim. Biophys. Sin. (Shanghai), 42, 253-258.
[Kawai 2009] Kawai, K.; Saito, A.; Sudo, T.; Osada, H. A p38 mitogen-activated protein kinase inhibitor screening method using growth recovery of Escherichia coli as an index (2009), Anal. Biochem., 388, 128-133.
[Pocivavsek 2009] Pocivavsek, A.; Rebeck, G.W. Inhibition of c-Jun N-terminal kinase increases apoE expression in vitro and in vivo (2009), Biochem. Biophys. Res. Commun., 387, 516-520.
[Beck 2009] Beck, I.M.; Berghe, W.V.; Gerlo, S.; Bougarne, N.; Vermeulen, L.; De Bosscher, K.; Haegeman, G. Glucocorticoids and mitogen- and stress-activated protein kinase 1 inhibitors: possible partners in the combat against inflammation (2009), Biochem. Pharmacol., 77, 1194-1205.
[Yanti 2009] Yanti, H.K.; Lee, M.; Kim, D.; Hwang, J.K. Inhibitory effect of panduratin A on c-Jun N-terminal kinase and activator protein-1 signaling involved in Porphyromonas gingivalis supernatant-stimulated matrix metalloproteinase-9 expression in human oral epidermoid cells (2009), Biol. Pharm. Bull., 32, 1770-1775.
[Humphries 2009] Humphries, P.S.; Lafontaine, J.A.; Agree, C.S.; Alexander, D.; Chen, P.; Do, Q.Q.; Li, L.Y.; Lunney, E.A.; Rajapakse, R.J.; Siegel, K.; Timofeevski, S.L.; Wang, T.; Wilhite, D.M. Synthesis and SAR of 4-substituted-2-aminopyrimidines as novel c-Jun N-terminal kinase (JNK) inhibitors (2009), Bioorg. Med. Chem. Lett., 19, 2099-2102.
[Shin 2009] Shin, Y.; Chen, W.; Habel, J.; Duckett, D.; Ling, Y.Y.; Koenig, M.; He, Y.; Vojkovsky, T.; LoGrasso, P.; Kamenecka, T.M. Synthesis and SAR of piperazine amides as novel c-jun N-terminal kinase (JNK) inhibitors (2009), Bioorg. Med. Chem. Lett., 19, 3344-3347.
[Wurz 2010] Wurz, R.P.; Pettus, L.H.; Henkle, B.; Sherman, L.; Plant, M.; Miner, K.; McBride, H.J.; Wong, L.M.; Saris, C.J.; Lee, M.R.; Chmait, S.; Mohr, C.; Hsieh, F.; Tasker, A.S. Part 2: Structure-activity relationship (SAR) investigations of fused pyrazoles as potent, selective and orally available inhibitors of p38alpha mitogen-activated protein kinase (2010), Bioorg. Med. Chem. Lett., 20, 1680-1684.
[De 2009a] De, S.K.; Chen, L.H.; Stebbins, J.L.; Machleidt, T.; Riel-Mehan, M.; Dahl, R.; Chen, V.; Yuan, H.; Barile, E.; Emdadi, A.; Murphy, R.; Pellecchia, M. Discovery of 2-(5-nitrothiazol-2-ylthio)benzo[d]thiazoles as novel c-Jun N-terminal kinase inhibitors (2009), Bioorg. Med. Chem., 17, 2712-2717.
[De 2010] De, S.K.; Chen, V.; Stebbins, J.L.; Chen, L.H.; Cellitti, J.F.; Machleidt, T.; Barile, E.; Riel-Mehan, M.; Dahl, R.; Yang, L.; Emdadi, A.; Murphy, R.; Pellecchia, M. Synthesis and optimization of thiadiazole derivatives as a novel class of substrate competitive c-Jun N-terminal kinase inhibitors (2010), Bioorg. Med. Chem., 18, 590-596.
[Hyun 2010] Hyun, T.K.; Havlicek, L.; Strnad, M.; Roitsch, T. Trisubstituted purines are useful tools for developing potent plant mitogen-activated protein kinase inhibitors (2010), Biosci. Biotechnol. Biochem., 74, 553-557.
[Soegaard-Madsen 2010] Soegaard-Madsen, L.; Johansen, C.; Iversen, L.; Kragballe, K. Adalimumab therapy rapidly inhibits p38 mitogen-activated protein kinase activity in lesional psoriatic skin preceding clinical improvement (2010), Br. J. Dermatol., 162, 1216-1223.
[Daouti 2009] Daouti, S.; Wang, H.; Li, W.H.; Higgins, B.; Kolinsky, K.; Packman, K.; Specian, A.; Kong, N.; Huby, N.; Wen, Y.; Xiang, Q.; Podlaski, F.J.; He, Y.; Fotouhi, N.; Heimbrook, D.; Niu, H. Characterization of a novel mitogen-activated protein kinase kinase 1/2 inhibitor with a unique mechanism of action for cancer therapy (2009), Cancer Res., 69, 1924-1932.
[Lin 2009] Lin, H.Y.; Shen, S.C.; Lin, C.W.; Wu, M.S.; Chen, Y.C. Cobalt protoporphyrin inhibition of lipopolysaccharide or lipoteichoic acid-induced nitric oxide production via blocking c-Jun N-terminal kinase activation and nitric oxide enzyme activity (2009), Chem. Biol. Interact., 180, 202-210.
[Chung 2009] Chung, E.J.; Brown, A.P.; Asano, H.; Mandler, M.; Burgan, W.E.; Carter, D.; Camphausen, K.; Citrin, D. In vitro and in vivo radiosensitization with AZD6244 (ARRY-142886), an inhibitor of mitogen-activated protein kinase/extracellular signal-regulated kinase 1/2 kinase (2009), Clin. Cancer Res., 15, 3050-3057.
[Zhou 2009] Zhou, C.H.; Wu, X.H.; Wu, Y.Q. Nobiletin, a dietary phytochemical, inhibits vascular smooth muscle cells proliferation via calcium-mediated c-Jun N-terminal kinases pathway (2009), Eur. J. Pharmacol., 615, 55-60.
[Fahrenholz 2009] Fahrenholz, M.; Real, R.; Kueken, A.; Saxena, A.; Orzechowski, H.D. Single low-dose administration of pharmacological inhibitor of mitogen-activated ERK kinase to the adventitia of the injured rat carotid artery suppresses neointima formation and inhibits nuclear ERK signaling (2009), Eur. J. Pharmacol., 617, 90-96.
[Montalban 2010] Montalban, A.G.; Boman, E.; Chang, C.D.; Ceide, S.C.; Dahl, R.; Dalesandro, D.; Delaet, N.G.; Erb, E.; Ernst, J.; Gibbs, A.; Kahl, J.; Kessler, L.; Lundstroem, J.; Miller, S.; Nakanishi, H.; Roberts, E.; Saiah, E.; Sullivan, R.; Wang, Z.; Larson, C.J. KR-003048, a potent, orally active inhibitor of p38 mitogen-activated protein kinase (2010), Eur. J. Pharmacol., 632, 93-102.
[Chang 2010] Chang, Y.; Wang, S.J. Hypericin, the active component of St. Johns wort, inhibits glutamate release in the rat cerebrocortical synaptosomes via a mitogen-activated protein kinase-dependent pathway (2010), Eur. J. Pharmacol., 634, 53-61.
[Yao 2009] Yao, K.; Cho, Y.Y.; Bode, A.M.; Vummenthala, A.; Park, J.G.; Liu, K.; Pang, Y.P.; Dong, Z. A selective small-molecule inhibitor of c-Jun N-terminal kinase 1 (2009), FEBS Lett., 583, 2208-2212.
[Kamenecka 2009] Kamenecka, T.; Habel, J.; Duckett, D.; Chen, W.; Ling, Y.Y.; Frackowiak, B.; Jiang, R.; Shin, Y.; Song, X.; LoGrasso, P. Structure-activity relationships and X-ray structures describing the selectivity of aminopyrazole inhibitors for c-Jun N-terminal kinase 3 (JNK3) over p38 (2009), J. Biol. Chem., 284, 12853-12861.
[Hanajiri 2009] Hanajiri, K.; Mitsui, H.; Maruyama, T.; Hashimoto, N.; Sata, M.; Omata, M. Echographic detection of diethylnitrosamine-induced liver tumors in rats and the effect of the intratumoral injection of an inhibitor of c-Jun N-terminal kinase (2009), J. Gastroenterol. Hepatol., 24, 866-871.
[Karcher 2009] Karcher, S.C.; Laufer, S.A. Aza-analogue dibenzepinone scaffolds as p38 mitogen-activated protein kinase inhibitors: design, synthesis, and biological data of inhibitors with improved physicochemical properties (2009), J. Med. Chem., 52, 1778-1782.
[De 2009b] De, S.K.; Stebbins, J.L.; Chen, L.H.; Riel-Mehan, M.; Machleidt, T.; Dahl, R.; Yuan, H.; Emdadi, A.; Barile, E.; Chen, V.; Murphy, R.; Pellecchia, M. Design, synthesis, and structure-activity relationship of substrate competitive, selective, and in vivo active triazole and thiadiazole inhibitors of the c-Jun N-terminal kinase (2009), J. Med. Chem., 52, 1943-1952.
[Lumeras 2009] Lumeras, W.; Caturla, F.; Vidal, L.; Esteve, C.; Balague, C.; Orellana, A.; Dominguez, M.; Roca, R.; Huerta, J.M.; Godessart, N.; Vidal, B. Design, synthesis, and structure-activity relationships of aminopyridine N-oxides, a novel scaffold for the potent and selective inhibition of p38 mitogen activated protein kinase (2009), J. Med. Chem., 52, 5531-5545.
[Peifer 2009] Peifer, C.; Abadleh, M.; Bischof, J.; Hauser, D.; Schattel, V.; Hirner, H.; Knippschild, U.; Laufer, S. 3,4-Diaryl-isoxazoles and -imidazoles as potent dual inhibitors of p38alpha mitogen activated protein kinase and casein kinase 1delta (2009), J. Med. Chem., 52, 7618-7630.
[Koch 2010] Koch, P.; Jahns, H.; Schattel, V.; Goettert, M.; Laufer, S. Pyridinylquinoxalines and pyridinylpyridopyrazines as lead compounds for novel p38 alpha mitogen-activated protein kinase inhibitors (2010), J. Med. Chem., 53, 1128-1137.
[Ohba 2009] Ohba, S.; Hirose, Y.; Kawase, T.; Sano, H. Inhibition of c-Jun N-terminal kinase enhances temozolomide-induced cytotoxicity in human glioma cells (2009), J. Neurooncol., 95, 307-316.
[Stamboulian 2010] Stamboulian, S.; Choi, J.S.; Ahn, H.S.; Chang, Y.W.; Tyrrell, L.; Black, J.A.; Waxman, S.G.; Dib-Hajj, S.D. ERK1/2 mitogen-activated protein kinase phosphorylates sodium channel Na(v)1.7 and alters its gating properties (2010), J. Neurosci., 30, 1637-1647.
[Hope 2009] Hope, H.R.; Anderson, G.D.; Burnette, B.L.; Compton, R.P.; Devraj, R.V.; Hirsch, J.L.; Keith, R.H.; Li, X.; Mbalaviele, G.; Messing, D.M.; Saabye, M.J.; Schindler, J.F.; Selness, S.R.; Stillwell, L.I.; Webb, E.G.; Zhang, J.; Monahan, J.B. Anti-inflammatory properties of a novel N-phenyl pyridinone inhibitor of p38 mitogen-activated protein kinase: preclinical-to-clinical translation (2009), J. Pharmacol. Exp. Ther., 331, 882-895.
[da Costa 2010] da Costa, S.V.; Roela, R.A.; Junqueira, M.S.; Arantes, C.; Brentani, M.M. The role of p38 mitogen-activated protein kinase in serum-induced leukemia inhibitory factor secretion by bone marrow stromal cells from pediatric myelodysplastic syndromes (2010), Leuk. Res., 34, 507-512.
[Chai 2009] Chai, B.; Li, J.Y.; Zhang, W.; Wang, H.; Mulholland, M.W. Melanocortin-4 receptor activation inhibits c-Jun N-terminal kinase activity and promotes insulin signaling (2009), Peptides, 30, 1098-1104.
[Ding 2009] Ding, H.; Zhang, A.; Wang, J.; Lu, R.; Zhang, H.; Zhang, J.; Jiang, M. Identity of an ABA-activated 46 kDa mitogen-activated protein kinase from Zea mays leaves: partial purification, identification and characterization (2009), Planta, 230, 239-251.
[Quetglas 2010] Quetglas, M.D.; Adona, P.R.; de Bem, T.H.; Pires, P.R.; Leal, C.L. Effect of cyclin-dependent kinase (CDK) inhibition on expression, localization and activity of maturation promoting factor (MPF) and mitogen activated protein kinase (MAPK) in bovine oocytes (2010), Reprod. Domest. Anim., 45, 1074-1081.
[Blaha 2010] Blaha, L.; Babica, P.; Hilscherova, K.; Upham, B.L. Inhibition of gap-junctional intercellular communication and activation of mitogen-activated protein kinases by cyanobacterial extracts--indications of novel tumor-promoting cyanotoxins? (2010), Toxicon, 55, 126-134.
[Faugaret 2009] Faugaret, D.; Dauba, A.; Baron, C.; Velge-Roussel, F.; Lebranchu, Y. Mycophenolic acid inhibits p38 mitogen-activated protein kinase in human monocyte-derived dendritic cells stimulated by lipopolysaccharide (2009), Transplant. Proc., 41, 698-699.
[Leissing 2016] Leissing, F.; Nomoto, M.; Bocola, M.; Schwaneberg, U.; Tada, Y.; Conrath, U.; Beckers, G.J. Substrate thiophosphorylation by Arabidopsis mitogen-activated protein kinases (2016), BMC Plant Biol., 16, 48.
[Beenstock 2014] Beenstock, J.; Ben-Yehuda, S.; Melamed, D.; Admon, A.; Livnah, O.; Ahn, N.; Engelberg, D. The p38beta mitogen-activated protein kinase possesses an intrinsic autophosphorylation activity, generated by a short region composed of the alpha-G helix and MAPK insert (2014), J. Biol. Chem., 289, 23546-23556.
[Bardwell 2015] Bardwell, A.J.; Bardwell, L. Two hydrophobic residues can determine the specificity of mitogen-activated protein kinase docking interactions (2015), J. Biol. Chem., 290, 26661-26674.
[Andrusiak 2016] Andrusiak, M.G.; Jin, Y. Context specificity of stress-activated mitogen-activated protein (MAP) kinase signaling: the story as told by Caenorhabditis elegans (2016), J. Biol. Chem., 291, 7796-7804.
[Kohoutova 2015] Kohoutova, L.; Kourova, H.; Nagy, S.K.; Volc, J.; Halada, P.; Meszaros, T.; Meskiene, I.; Boegre, L.; Binarova, P. The Arabidopsis mitogen-activated protein kinase 6 is associated with gamma-tubulin on microtubules, phosphorylates EB1c and maintains spindle orientation under nitrosative stress (2015), New Phytol., 207, 1061-1074.
[Kang 2015] Kang, S.; Yang, F.; Li, L.; Chen, H.; Chen, S.; Zhang, J. The Arabidopsis transcription factor brassinosteroid insensitive1-ethyl methanesulfonate-suppressor1 is a direct substrate of mitogen-activated protein kinase6 and regulates immunity (2015), Plant Physiol., 167, 1076-1086.
[Ge 2016] Ge, Y.; Xiang, Q.; Wagner, C.; Zhang, D.; Xie, Z.; Staehelin, C. The type 3 effector NopL of Sinorhizobium sp. strain NGR234 is a mitogen-activated protein kinase substrate (2016), J. Exp. Bot., 67, 2483-2494 .
[Rayapuram 2018] Rayapuram, N.; Bigeard, J.; Alhoraibi, H.; Bonhomme, L.; Hesse, A.; Vinh, J.; Hirt, H.; Pflieger, D. Quantitative phosphoproteomic analysis reveals shared and specific targets of Arabidopsis mitogen-activated protein kinases (MAPKs) MPK3, MPK4, and MPK6 (2018), Mol. Cell. Proteomics, 17, 61-80 .
[Chen 2018] Chen, L.; Yang, D.; Zhang, Y.; Wu, L.; Zhang, Y.; Ye, L.; Pan, C.; He, Y.; Huang, L.; Ruan, Y.L.; Lu, G. Evidence for a specific and critical role of mitogen-activated protein kinase 20 in uni-to-binucleate transition of microgametogenesis in tomato (2018), New Phytol., 219, 176-194 .
[Ding 2018] Ding, H.; He, J.; Wu, Y.; Wu, X.; Ge, C.; Wang, Y.; Zhong, S.; Peiter, E.; Liang, J.; Xu, W. The tomato mitogen-activated protein kinase SlMPK1 is as a negative regulator of the high-temperature stress response (2018), Plant Physiol., 177, 633-651 .